Relations of Homo sapiens tetracosanoate in Recon X, through Pathway Commons
The pairs below are inferred automatically from reactions and complexes. Any citations are for those, not for the pair itself.

tetracosanoate is produced from adenosine 5'-monophosphate [PMID 15292367]; tetracosanoyl-CoA [PMID 9153233, 10092594, 10578051, 15292367, 16103133, 16940157].
tetracosanoate is used to produce adenosine 5'-monophosphate [PMID 15292367]; tetracosanoyl-CoA [PMID 9153233, 10092594, 10578051, 15292367, 16103133, 16940157].
tetracosanoate reacts with coenzyme A(4-) [PMID 9153233, 10092594, 10578051, 15292367, 16103133, 16940157].